fgf20b (ZFIN:ZDB-GENE-060117-5)
GO-CAM causal activity model. Organism: Danio rerio.

Annotated activities:
- fgf20b acts causally upstream of or within embryonic viscerocranium morphogenesis [mutant phenotype: PMID 21621510]